Phosphatidylethanolamine biosynthesis in Mycobacterium leprae (strain TN)

Class: Phospholipid metabolism

Sub-pathway: phosphatidylethanolamine from CDP-diacylglycerol
Step 2 of 2: Phosphatidylserine decarboxylase proenzyme, gene psd (ML0311), UniProt Q9CCW9, EC 4.1.1.65
  a 1,2-diacyl-sn-glycero-3-phospho-L-serine + H(+) = a 1,2-diacyl-sn-glycero-3-phosphoethanolamine + CO2 [RHEA:20828]
  Cofactors: pyruvate
  Location: Cell membrane; Peripheral membrane protein
  Function: Catalyzes the formation of phosphatidylethanolamine (PtdEtn) from phosphatidylserine (PtdSer).
  Evidence for the pathway: by sequence model
